N-bromotaurine
Mus musculus, Comparative Toxicogenomics Database, MeSH C052954

N-bromotaurine results in increased expression of:
- Hmox1 (PMID 18157587)

N-bromotaurine results in increased expression of protein:
- Hmox1 (PMID 15309569)

N-bromotaurine results in decreased expression of protein:
- Nos2 (PMID 15309569)

Interactions in context:
- [chromium mesoporphyrin results in decreased activity of HMOX1 protein] inhibits the reaction [N-bromotaurine results in decreased abundance of Dinoprostone] (PMID 18157587)
- [Lipopolysaccharides co-treated with N-bromotaurine] results in increased expression of HMOX1 protein (PMID 15309569)
- Hydrogen Peroxide inhibits the reaction [N-bromotaurine inhibits the reaction [Lipopolysaccharides results in increased secretion of IL10 protein]] (PMID 15723204)
- N-bromotaurine inhibits the reaction [Lipopolysaccharides results in increased secretion of IL10 protein] (PMID 15723204)
- Hydrogen Peroxide inhibits the reaction [N-bromotaurine inhibits the reaction [Lipopolysaccharides results in increased secretion of IL12B protein]] (PMID 15723204)
- N-bromotaurine inhibits the reaction [Lipopolysaccharides results in increased secretion of IL12B protein] (PMID 15723204)
- Hydrogen Peroxide inhibits the reaction [N-bromotaurine inhibits the reaction [Lipopolysaccharides results in increased secretion of IL6 protein]] (PMID 15723204)
- N-bromotaurine inhibits the reaction [Lipopolysaccharides results in increased secretion of IL6 protein] (PMID 15723204)
- Hydrogen Peroxide inhibits the reaction [N-bromotaurine inhibits the reaction [Lipopolysaccharides results in increased secretion of TNF protein]] (PMID 15723204)
- N-bromotaurine inhibits the reaction [Lipopolysaccharides results in increased secretion of TNF protein] (PMID 15723204)
